One subsystem of Curated model of A. baumannii ATCC 19606 (BioModels MODEL2406250008), a genome-scale metabolic model of Acinetobacter baumannii ATCC 19606 = CIP 70.34 = JCM 6841: 2 reactions and 3 genes.

1. Penicillin amidohydrolase, EC 3.5.1.11
   H2O + Penicillin <=> Carboxylate + 6-Aminopenicillanate  (cytoplasm)
   Genes: PROKKA_02779 and PROKKA_02780

2. Penicillin hydrolase, EC 3.5.2.6
   H2O + Penicillin <=> Penicilloic acid  (cytoplasm)
   Genes: PROKKA_02185

Subsystem: Penicillin and cephalosporin biosynthesis